MNXR121261: reaction in the MetaNetX namespace

Reaction: diphosphate (MNXM11) + a [DNA ligase]-N6-(5'-adenylyl)-L-lysine (MNXM162645) + H(+) (MNXM1) = a [DNA ligase]-L-lysine (MNXM162742) + ATP (MNXM3)
Mass and charge balanced.
Compounds:
- diphosphate (MNXM11; chebi:33019), HO7P2, charge -3, SMILES [H]OP(=O)([O-])OP(=O)([O-])[O-]
- a [DNA ligase]-N6-(5'-adenylyl)-L-lysine (MNXM162645; metacycM:DNA-Ligase-L-lysine-adenylate), C16H23N7O7P*2, charge -1, SMILES [*]N[C@@H](CCCCNP(=O)([O-])OC[C@H]1O[C@@H](N2C=NC3=C(N)N=CN=C32)[C@H](O)[C@@H]1O)C([*])=O
- H(+) (MNXM1; mnx:PROTON), H, charge 1, SMILES [H+]
- a [DNA ligase]-L-lysine (MNXM162742; metacycM:DNA-Ligase-L-lysine), C6H13N2O*2, charge 1, SMILES [*]N[C@@H](CCCC[NH3+])C([*])=O
- ATP (MNXM3; chebi:30616), C10H12N5O13P3, charge -4, SMILES NC1=NC=NC2=C1N=CN2[C@@H]1O[C@H](COP(=O)([O-])OP(=O)([O-])OP(=O)([O-])[O-])[C@@H](O)[C@H]1O

The same reaction in each source database:
- MetaCyc RXN-17917: ATP + a [DNA ligase]-L-lysine => a [DNA ligase]-N6-(5'-adenylyl)-L-lysine + diphosphate + H+
